Compound: N-Pyruvoyl-5-methoxy-3-hydroxyanthranilate
KEGG compound C11467
Also called: N-Pyruvoyl-5-methoxy-3-hydroxyanthranilic acid

## Properties
Formula: C11H11NO6
Exact mass: 253.0586
Mol weight: 253.2081

## Cross-references
PubChem: 13638
ChEBI: 7336
NIKKAJI: J2.774.613F
